Type: phenotype
Organism: Homo sapiens

Curated causal relations that act on it:
AP1 (complex: FOS, JUN) up-regulates the activity of [this phenotype] (indirect).
  Evidence (PMID 31340499; Homo sapiens): AP-1 Transcription Factors as Regulators of Immune Responses in Cancer
  Evidence (PMID 21561061; Homo sapiens): AP-1 regulates transcription of many genes involved in viralpathogenesis, including pro-inflammatory and antiviral cytokineslike IL-6,33IL-8,34RANTES,35MCP-1,19interferons,9etc., thatare characteristic of an infection. SARS pathology is the result ofan exacerbated pro-inflammatory immune response by cytokinesin the lungs of patients and in infected animal models.

CCL2 (C-C motif chemokine 2) up-regulates [this phenotype] (indirect).
  Evidence (PMID 32283152; Homo sapiens): High levels of expression of IL-1B, IFN-γ, IP-10, and monocyte chemoattractant protein 1 (MCP-1) have been detected in patients with COVID-19. These inflammatory cytokines may activate the T-helper type 1 (Th1) cell response. Th1 activation is a key event in the activation of specific immunity.

CXCL10 (C-X-C motif chemokine 10) up-regulates [this phenotype] (indirect).
  Evidence (PMID 32283152; Homo sapiens): High levels of expression of IL-1B, IFN-γ, IP-10, and monocyte chemoattractant protein 1 (MCP-1) have been detected in patients with COVID-19. These inflammatory cytokines may activate the T-helper type 1 (Th1) cell response. Th1 activation is a key event in the activation of specific immunity.

EIF2AK2 (Interferon-induced, double-stranded RNA-activated protein kinase) up-regulates [this phenotype] (indirect).
  Evidence (PMID 27712625; Homo sapiens): The activated kinases then phosphorylate the signal transducers and transcription factors STAT1 and STAT2, which form a complex with IRF9 (ISGF3) that enters the nucleus to transactivate promoters of an antiviral gene expression program. Genes that are specifically upregulated by IFNs are collectively called ISGs (IFN-stimulated genes). The kinase PKR is an ISG product acting as a signaling PRR on one hand (see earlier), but its main function in antiviral defense is the inhibition of protein synthesis.PKR has a broad antiviral spectrum.

FCAR (Immunoglobulin alpha Fc receptor) up-regulates [this phenotype] (indirect).
  Evidence (PMID 30766540; Homo sapiens, neutrophil, macrophage, monocyte, eosinophil): IgA-mediated immune effector responses such as phagocytosis, antibody-dependent cell-mediated cytotoxicity, respiratory burst and cytokine release are mediated through FcalphaRI (CD89), an IgA-specific receptor that is expressed on monocytes, eosinophils, neutrophils and macrophages

IFNG (Interferon gamma) up-regulates [this phenotype] (indirect).
  Evidence (PMID 32283152; Homo sapiens): High levels of expression of IL-1B, IFN-γ, IP-10, and monocyte chemoattractant protein 1 (MCP-1) have been detected in patients with COVID-19. These inflammatory cytokines may activate the T-helper type 1 (Th1) cell response. Th1 activation is a key event in the activation of specific immunity.

IL1B (Interleukin-1 beta) up-regulates [this phenotype] (indirect).
  Evidence (PMID 32283152; Homo sapiens): High levels of expression of IL-1B, IFN-γ, IP-10, and monocyte chemoattractant protein 1 (MCP-1) have been detected in patients with COVID-19. These inflammatory cytokines may activate the T-helper type 1 (Th1) cell response. Th1 activation is a key event in the activation of specific immunity.

IRF3 (Interferon regulatory factor 3) up-regulates [this phenotype] (indirect).
  Evidence (PMID 12692549; Homo sapiens): The transcription factors interferon regulatory factor 3 (IRF3) and NF-B are required for the expression of many genes involved in the innate immune response.

NCR2 (Natural cytotoxicity triggering receptor 2) up-regulates [this phenotype] (indirect).
  Evidence (PMID 22021614; Homo sapiens, natural killer cell): NK cells play an important role in the early immune response to cancer. The NKp44 activating receptor is the only natural cytotoxicity receptor that is expressed exclusively by primate NK cells, yet its cellular ligands remain largely unknown. Proliferating cell nuclear Ag (PCNA) is overexpressed in cancer cells. In this study, we show that the NKp44 receptor recognizes PCNA. Their interaction inhibits NK cell function through NKp44/ITIM.

NfKb-p65/p50 (complex: NFKB1, RELA) up-regulates [this phenotype] (indirect).
  Evidence (PMID 12692549; Homo sapiens): The transcription factors interferon regulatory factor 3 (IRF3) and NF-B are required for the expression of many genes involved in the innate immune response.

Stress_granules (phenotype) up-regulates [this phenotype] (indirect).
  Evidence (PMID 27920254; Homo sapiens): Stress granules (SGs) are large macromolecular aggregates that contain translation initiation complexes and mRNAs. Stress granule formation coincides with translational repression, and stress granules actively signal to mediate cell fate decisions by signaling to the translation apparatus to (i) maintain translational repression, (ii) mount various transcriptional responses, including innate immunity, and (iii) repress apoptosis.

TLR4 (Toll-like receptor 4) up-regulates [this phenotype] (indirect).
  Evidence (PMID 20596954; Homo sapiens): Regulation of toll-like receptor signaling in the innate immunity.

TLRs (protein family: TLR4, TLR3, TLR5, TLR2, TLR1, TLR10, TLR9, TLR8, TLR7, TLR6) up-regulates [this phenotype] (indirect).
  Evidence (PMID 20404851; Homo sapiens): The negative regulation of TLR-induced responses is important for sup- pressing inflammation and deleterious immune responses.

Regulated entity: Immune_response
Identifier: SIGNOR-PH17